# OB-RGRP/VPS55 family protein
KEGG ortholog K28212
Symbol: LEPROT, VPS55

Functional classification:
  KEGG Orthology (KO) > Brite Hierarchies > Protein families: genetic information processing > Membrane trafficking
  Membrane trafficking > Endosome - Lysosome transport > Others > Others

Genes in model organisms:
  Homo sapiens (human): LEPROTL1, LEPROT
  Mus musculus (house mouse): Leprot, Leprotl1
  Drosophila melanogaster (fruit fly): CG30423
  Caenorhabditis elegans (nematode): C30B5.2
  Saccharomyces cerevisiae (budding yeast): VPS55
  Arabidopsis thaliana (thale cress): AT1G32410, AT3G11530
  Rattus norvegicus (rat): Leprotl1, Leprot
  Danio rerio (zebrafish): zgc:92045, leprot
  Schizosaccharomyces pombe (fission yeast): vps55
  Oryza sativa japonica (Japanese rice): 4324475, 4331048

References:
  Bailleul B et al. The leptin receptor promoter controls expression of a second distinct protein. Nucleic Acids Res 25:2752-8 (1997) PMID:9207021
  Touvier T et al. LEPROT and LEPROTL1 cooperatively decrease hepatic growth hormone action in mice. J Clin Invest 119:3830-8 (2009) PMID:19907080
  Belgareh-Touze N et al. Yeast Vps55p, a functional homolog of human obesity receptor gene-related protein, is involved in late endosome to vacuole trafficking. Mol Biol Cell 13:1694-708 (2002) PMID:12006663
